Relations of Homo sapiens HDAC1 in Comparative Toxicogenomics Database, through Pathway Commons
Gene-to-gene relations here were derived automatically, often by joining two papers through a shared chemical. They need not mean that one gene acts on the other.

HDAC1 changes the state of TP53 [PMID 11099047, 19810103].
HDAC1 controls expression of CDKN1A; CYP11A1 [PMID 34454011]; IL6 [PMID 20511231]; PTGS2 [PMID 17395887]; ZBTB7A [PMID 25875864].
HDAC1 has its expression controlled by SF1 [PMID 34454011]; TP53 [PMID 23285096].
HDAC1 has its state changed by ABCB1 [PMID 15861398, 17124180]; ABCC1 [PMID 12018890, 18210215, 23052202]; ABCG2 [PMID 17124180, 19232821]; ADIPOQ [PMID 16489025, 19081562, 30684530]; AKR1B1 [PMID 17124180, 37257577]; AKR1C3 [PMID 16489025, 19010312, 20036328, 30684530]; AQP9 [PMID 15336539, 16968895, 18210215, 19100828, 23563754, 25953102]; BMP15 [PMID 16489025, 22366471, 30684530]; BMP2 [PMID 16489025, 23313114, 30684530]; CA1 [PMID 16439135, 23720494]; CES1 [PMID 16043219, 16954373, 17464181, 18499340]; CGA [PMID 16489025, 19501113, 20378682, 22451503, 30684530]; CGB3 [PMID 8263139, 16489025, 18191855, 19368227, 20130263, 22429990 and 3 more]; CGB5 [PMID 8263139, 16489025, 18191855, 19368227, 20130263, 22429990 and 3 more]; CGB8 [PMID 8263139, 16489025, 18191855, 19368227, 20130263, 22429990 and 3 more]; COMT [PMID 15288375, 16489025, 30684530]; CSF3 [PMID 18210215, 22940758]; CYP19A1 [PMID 9435150, 16024248, 16030167, 16054388, 16489025, 16569475 and 5 more]; CYP1A1 [PMID 16489025, 30684530, 31374317]; CYP1A2 [PMID 12814970, 30684530]; CYP1B1 [PMID 15479032, 30684530]; CYP2C19 [PMID 9714305, 16489025, 30684530]; EGF [PMID 1502195, 16439135]; ESR1 [PMID 16061840, 16489025, 30684530]; ESRRA [PMID 16489025, 20351196, 30684530].
HDAC1 has its state changed by F2 [PMID 2125206, 34800614]; FGF8 [PMID 16489025, 30684530]; FGF9 [PMID 16489025, 22798350, 30684530]; FSHB [PMID 8263139, 16489025, 17028438, 18535249, 19081562, 19501113 and 13 more]; GDF9 [PMID 16489025, 22366471, 30684530]; HRAS [PMID 14971653, 23518002]; HSD17B1 [PMID 16054388, 16489025, 18855374, 30684530]; HSD17B12 [PMID 16166196, 16489025, 17280614, 17641292, 30684530]; HSD17B2 [PMID 16054388, 16489025, 30684530]; HSD17B4 [PMID 16054388, 16489025, 30684530]; HSD17B7 [PMID 16054388, 16489025, 30684530]; HSPA1B [PMID 16439135, 16513158]; IFNA1 [PMID 16005709, 16439135]; IFNA13 [PMID 16005709, 16439135]; IFNG [PMID 16439135, 19306086]; IGF1 [PMID 16489025, 17656051, 19081562, 21239528, 21315524, 22798350 and 3 more]; IGF2 [PMID 16489025, 24055520, 30684530]; IL1A [PMID 1502195, 9278552, 16439135]; IL1B [PMID 1502195, 16439135, 20511231]; IL6 [PMID 16439135, 16513158, 20471814, 21333594, 24576911, 34800614]; LEP [PMID 10965932, 16439135, 34800614]; LHB [PMID 8263139, 16489025, 19394185, 23433069, 30684530]; MCOLN1 [PMID 16439135, 20864526]; MIR182 [PMID 16439135, 22045813]; MIR183 [PMID 16439135, 22045813].
HDAC1 has its state changed by MIR96 [PMID 16439135, 22045813]; MTA1 [PMID 19810103]; NAMPT [PMID 16489025, 23315983, 30684530]; NBDY [PMID 16439135, 23720494]; NGB [PMID 16439135, 19154338]; OGA; PPCDC [PMID 16439135, 23720494]; PRL [PMID 2943108, 12650681, 16489025, 30684530]; PSEN1 [PMID 16439135, 21239495]; SLC11A2 [PMID 16439135, 19306086, 23764342, 34800614]; SLC22A4 [PMID 17124180, 37453608]; SLC22A5 [PMID 17124180, 37453608]; SLC22A6 [PMID 21244849, 30684530]; SLC29A4 [PMID 17124180, 37453608]; SLC2A1 [PMID 17064664, 18210215]; SLC30A1 [PMID 16439135, 18615482]; SLC30A10 [PMID 22926781, 24576911, 26628504, 28860195, 34800614]; SLC30A2 [PMID 16439135, 17065149, 17126599, 17349999, 19494234, 19496757]; SLC30A3 [PMID 16439135, 17349999]; SLC30A5 [PMID 16439135, 17234632]; SLC30A8 [PMID 16439135, 16984975]; SLC31A1 [PMID 21527555, 25594011]; SLC39A1 [PMID 11301334, 12888280, 14525987, 15322118, 16439135, 17126599 and 1 more]; SLC39A14 [PMID 24576911, 28860195, 34800614]; SLC39A4 [PMID 12801924, 14709598, 15322118, 16439135, 17126599, 17202136].
HDAC1 has its state changed by SLC39A6 [PMID 12839489, 16439135, 17126599, 18272141]; SLC39A8 [PMID 16439135, 18390834]; SLC40A1 [PMID 22178646, 34800614]; SLC9A1 [PMID 17124180]; SPHK2 [PMID 24859201]; SULT1E1 [PMID 16489025, 30684530]; TF [PMID 8782865, 34800614]; TGFB1 [PMID 16489025, 18635743, 30684530]; TNF [PMID 7532385, 16030167, 16439135, 16489025, 16513158, 19306086 and 1 more]; TRPM7 [PMID 16439135, 30770447]; TRPV5 [PMID 16439135, 23968883]; TRPV6 [PMID 16439135, 21146870, 34800614].
HDAC1 is affected by (20S)-ginsenoside Rh2 [PMID 26482938]; 15-deoxy-delta(12,14)-prostaglandin J2 [PMID 21957481]; 17beta-estradiol [PMID 16029874, 16489025, 22952798, 23373633, 30684530]; 2,3,7,8-tetrachlorodibenzodioxine [PMID 16489025, 20511231]; 2,4,6-tribromophenol [PMID 31675489]; 4-phenylbutyric acid; 5-aza-2'-deoxycytidine [PMID 16043219, 16954373, 17464181]; Arsenic Trioxide [PMID 18210215, 25815518]; Chlamydocin [PMID 16439135]; Copper [PMID 30911355]; FR900359 [PMID 37730182]; Glyphosate [PMID 31295307]; Honokiol; Manganese [PMID 34800614]; N(alpha)-methyl-L-tryptophan [PMID 31054353]; N-benzyloxycarbonyl-L-leucyl-L-leucyl-L-leucinal [PMID 17395887, 17927689]; Nicotine [PMID 24709674, 34245815]; Resveratrol [PMID 23593078, 25875864]; Shikonin [PMID 37268198]; Trapoxin B [PMID 15930892]; Vitamin E [PMID 19244175]; Zinc deficiency; acetylsalicylic acid [PMID 15456535]; all-trans-retinoic acid [PMID 16140955]; alpha-mangostin [PMID 30502394].
HDAC1 is affected by andrographolide [PMID 28651835]; benomyl [PMID 25543211]; benzamide [PMID 19362838]; benzo[a]pyrene [PMID 16269432]; benzo[b]fluoranthene [PMID 16269432]; bisphenol A [PMID 21786754, 30903817, 33670352]; butyric acid [PMID 27830268, 37414240]; carbamazepine [PMID 25979313]; chelator [PMID 30911355]; chromium(6+) [PMID 23518002]; cisplatin [PMID 21527555]; cobalt dichloride [PMID 19714248]; copper(II) oxide [PMID 25470785]; cortisol [PMID 34454011]; coumarin [PMID 35688186]; curcumin [PMID 17927689, 18161303, 23593078, 26409325]; cyclosporin A [PMID 20106945, 25562108]; decabromodiphenyl ether [PMID 31675489]; doxorubicin [PMID 17124180, 29803840]; endosulfan [PMID 29054638]; entinostat [PMID 27188386]; enzyme inhibitor [PMID 23301498]; fingolimod hydrochloride [PMID 24859201]; genistein [PMID 23593078, 30684530]; guggulsterone [PMID 23593078].
HDAC1 is affected by hesperidin [PMID 34800614]; hydrogen peroxide [PMID 12419474, 27655674]; hydroquinone [PMID 27220438, 30448557]; ivermectin [PMID 32959892]; lead(0) [PMID 28903495]; methotrexate [PMID 24449571]; methoxyacetic acid [PMID 15103026, 32496642]; methylarsonous acid [PMID 23891734]; mocetinostat [PMID 26378038]; oleanolic acid [PMID 20726234]; oxalic acid [PMID 37414240]; paracetamol [PMID 21420995, 33387578]; progesterone [PMID 18037150]; sodium arsenite [PMID 22952798, 34032870]; sulforaphane [PMID 30684530]; sulindac sulfide [PMID 16184548]; sunitinib [PMID 31533062]; tamoxifen [PMID 20208560]; temozolomide [PMID 31758290]; tert-butyl hydroperoxide [PMID 12419474]; theophylline [PMID 12070353, 15337792]; thiophenes [PMID 16140955]; trichostatin A [PMID 15103026, 15927959, 15930892, 23285096, 25699604, 27220438 and 2 more]; valproic acid [PMID 15103026, 23179753, 24935251, 25815518, 25979313, 29154799 and 2 more]; vorinostat [PMID 15930892, 17988634, 23891734, 24859201, 25699604, 28963909].
HDAC1 is affected by withaferin A [PMID 23593078].
HDAC1 is in a complex with ABCG2; ATF3; BBC3; BIRC5; BRCA1 [PMID 10220405]; BUB1B; CDH1; CDKN1A; COMT; CYP1A1; FOXM1; HIF1A; IL6; MTA1 [PMID 9804427, 12198550, 12493763, 14681455, 16428440, 21734722 and 5 more]; S1PR1; SP1 [PMID 12670868]; TGIF1 [PMID 10199400]; TP63; YY1; ZBTB7A.